Reaction: Dolichol, human uterine homolog (MNXM7321) [side 1] = Dolichol, human uterine homolog (MNXM7321) [side 2]
Mass and charge balanced. Transport between compartments.

The same reaction in each source database:
- BiGG: 0.1 Dolichol, human uterine homolog [cytosol] = 0.1 Dolichol, human uterine homolog [endoplasmic reticulum]

Names: Dolichol diffusion, human (uterus)

Source identifiers: BiGG DOLICHOL_Uter
MetaNetX MNXR142800
